NAD Metabolism in Homo sapiens
Subsystem of Chang2010_Reduced_Kidney_FBA (BioModels MODEL1011080004), a genome-scale metabolic model of Homo sapiens. It holds 2 reactions and 1 gene.

1. DeaminidoNADdiphosphatase, EC 3.6.1.22, 3.6.1.9
   Deamino-NAD+ + H2O => AMP + 2 H+ + Nicotinate D-ribonucleotide  (cytoplasm)
   Genes: ENPP2

2. nicotinate-nucleotideadenylyltransferase
   ATP + H+ + Nicotinate D-ribonucleotide => Deamino-NAD+ + Diphosphate  (cytoplasm)
   Genes: ENPP2